Arginine deiminase (gene ARCA, UniProt Q4L9J9, HMDBP12547); also called ADI, Arginine dihydrolase, AD

Organism: Staphylococcus haemolyticus JCSC1435
EC: 3.5.3.6

Pathways
Arginine biosynthesis (map00220); Biosynthesis of secondary metabolites (map01110); L-arginine degradation via ADI pathway

Associated metabolites
Carbamoyl

Gene Ontology
Biological process: arginine catabolic process to ornithine
Cellular component: cytoplasm
Molecular function: arginine deiminase activity

References
PMID 16237012